Organism: Homo sapiens
Source: UniProt tissue, tissue

Members (2):
1. COLEC12, ZFYVE9

Category: Reactive astrocytes